LysW-gamma-L-alpha-aminoadipate 6-semialdehyde (cpd21128) in ModelSEED biochemistry

formula C11H16N2O6R, charge -1; SMILES *[NH2+][C@@H](CCC(=O)N[C@@H](CCCC=O)C(=O)[O-])C(=O)[O-]

Synonyms: C-terminal-L-glutamyl-gamma-L-alpha-aminoadipate semialdehyde(2-); C-terminal-gamma-L-glutamyl-L-2-aminoadipate semialdehyde group; LysW-Alpha-Aminoadipate-Semialdehyde; an [amino-group carrier protein]-C-terminal-N-(1-carboxy-5-oxopentan-1-yl)-L-glutamine; an [amino-group carrier protein]-C-terminal-[N-(1-carboxy-5-oxopentyl)-L-glutamine]; an [amino-group carrier protein]-C-terminal-gamma-(L-2-aminoadipate semialdehyde-2-yl)-L-glutamate

KEGG C19888; MetaCyc LysW-Alpha-Aminoadipate-Semialdehyde; ChEBI 78501

Formed in:
- NADPH + H+ + LysW-gamma-L-alpha-aminoadipyl 6-phosphate <=> NADP + Phosphate + LysW-gamma-L-alpha-aminoadipate 6-semialdehyde (rxn16619, EC 1.2.1.-, 1.2.1.ag)
Consumed in:
- L-Glutamate + LysW-gamma-L-alpha-aminoadipate 6-semialdehyde <=> 2-Oxoglutarate + LysW-gamma-L-lysine (rxn16620, EC 2.6.1.-, 2.6.1.ah)